Regulon: SdhR regulon
Species: Burkholderia glumae BGR1
Database: RegPrecise 3
Biological process: Tricarboxylic acid cycle
Regulator family: GntR/Others
Regulator locus tag: bglu_2g08220
Regulog: SdhR - Burkholderia
Regulator type: Transcription factor
Size: 12 genes in 4 operons
Method: comparative genomics reconstruction; positions are relative to the first gene's start codon

Regulated operons:
Operon acnB
  Site: TCTCAACTCTTATATAAGATATAAGA at -136 (score 6.7)
  acnB (bglu_2g14740): Aconitate hydratase 2 (EC 4.2.1.3)
Operon icd-icd2
  Site: TCTTTTGTCTTATATAAGACTTGATG at -136 (score 6.4)
  icd (bglu_1g28920): Isocitrate dehydrogenase [NADP] (EC 1.1.1.42)
  icd2 (bglu_1g28910): Isocitrate dehydrogenase [NADP] (EC 1.1.1.42); Monomeric isocitrate dehydrogenase [NADP] (EC 1.1.1.42)
Operon sdhR-sdhC-sdhD-sdhA-sdhB-COG2938-gltA
  Site: TCATATGTCTTATATAAGACAGATGT at -69 (score 7.4)
  sdhR (bglu_2g08220): Transcriptional regulator of TCA cycle, GntR family
  sdhC (bglu_2g08230): Succinate dehydrogenase cytochrome b-556 subunit
  sdhD (bglu_2g08240): Succinate dehydrogenase hydrophobic membrane anchor protein
  sdhA (bglu_2g08250): Succinate dehydrogenase flavoprotein subunit (EC 1.3.99.1)
  sdhB (bglu_2g08260): Succinate dehydrogenase iron-sulfur protein (EC 1.3.99.1)
  COG2938 (bglu_2g08270): succinate dehydrogenase iron-sulfur subunit
  gltA (bglu_2g08280): Citrate synthase (si) (EC 2.3.3.1)
Operon mdh-citE
  Site: ACATCTGTCTTATATAAGACATATGA at -244 (score 7.4)
  mdh (bglu_2g08210): Malate dehydrogenase (EC 1.1.1.37)
  citE (bglu_2g08200): Citrate lyase beta chain (EC 4.1.3.6)
